# NOL3
Organism: Homo sapiens
Identifier: O60936
Protein name: Nucleolar protein 3

Regulation collected from pathway and interaction resources:
CSNK2A1 (Casein kinase II subunit alpha) activates NOL3 [HPRD, HPRD-phos, PhosphoPoint, PhosphoSite, SIGNOR, iPTMnet; PMID 12191471, 26172393]
CSNK2A1+CSNK2B complex activates NOL3 [SPIKE; PMID 12191471]
CSNK2A2 (Casein kinase II subunit alpha') activates NOL3 [SIGNOR, iPTMnet; PMID 12191471]
GSK3A (Glycogen synthase kinase-3 alpha) inhibits NOL3 [SIGNOR; PMID 28670266]
UBE3A (Ubiquitin-protein ligase E3A) inhibits NOL3 [SIGNOR; PMID 20211139]
FOXP3 (Forkhead box protein P3) regulates transcription of NOL3 [HTRIdb; PMID 20554955]
HIF1A (Hypoxia-inducible factor 1-alpha) regulates transcription of NOL3 [HTRIdb; PMID 19828020]
Transcription factors without a cited paper, each regulates transcription of NOL3: AR [JASPAR, RegNetwork, TRED, DoRothEA confidence C]; ESR1 [PAZAR, RegNetwork, TRED, DoRothEA confidence A]
Phosphorylation at Thr211 by CSNK2A1 [HPRD, PhosphoSite]
Binding partners, no direction known: CASP2 [HPRD, SPIKE; PMID 9560245, 16189514]; CASP8 [BioGRID, HPRD; PMID 25457551, 9560245]; CASP8 [KEGG]; ETNK2 [HPRD, SPIKE; PMID 16189514]; NIF3L1 [HPRD, SPIKE; PMID 16189514, 16713569]; NOL3 [HINT, HPRD, InnateDB; PMID 15383280, 26038885, 16189514]; SIRPA [HPRD, HuRI, SPIKE; PMID 16189514]; SRSF9 [HPRD, Lit-BM-17; PMID 10196175]; TFPT [HPRD, SPIKE; PMID 10644725, 16189514]; VASP [HPRD, SPIKE; PMID 16189514]

Intercellular roles and location: intracellular